Pathway: D-glycero-D-manno-heptose 7-phosphate biosynthesis
Organism: Bradyrhizobium sp. (strain ORS 278)

Class: Carbohydrate biosynthesis

Sub-pathway: D-glycero-alpha-D-manno-heptose 7-phosphate and D-glycero-beta-D-manno-heptose 7-phosphate from sedoheptulose 7-phosphate
Step 1 of 1: Phosphoheptose isomerase, gene gmhA (BRADO5204), UniProt A4YYB9, EC 5.3.1.28
  2 D-sedoheptulose 7-phosphate = D-glycero-alpha-D-manno-heptose 7-phosphate + D-glycero-beta-D-manno-heptose 7-phosphate [RHEA:27489]
  Cofactors: Zn(2+)
  Location: Cytoplasm
  Function: Catalyzes the isomerization of sedoheptulose 7-phosphate in D-glycero-D-manno-heptose 7-phosphate.
  Evidence for the pathway: by sequence model
